PTPN1
Type: protein
Organism: Homo sapiens
Identifier: P18031
Protein name: Tyrosine-protein phosphatase non-receptor type 1

Curated causal relations that act on it:
1. SPRY2 (Protein sprouty homolog 2) up-regulates PTPN1 (indirect).
  Evidence (PMID 12414790; Homo sapiens): Therefore, we conclude that an increase in soluble ptp1b activity contributes to the anti-migratory, but not anti-mitogenic, actions of hspry2.
2. AIIB/b3 integrin (complex: ITGB3, ITGA2B) up-regulates the activity of PTPN1 by binding.
  Evidence (PMID 16115959): N this study, we demonstrate an essential role for protein-tyrosine phosphatase (PTP)-1B in this process. In resting platelets, c-Src forms a complex with alphaIIbbeta3 and Csk, which phosphorylates c-Src tyrosine 529 to maintain c-Src autoinhibition. Fibrinogen binding to alphaIIbbeta3 triggers PTP-1B recruitment to the alphaIIbbeta3-c-Src-Csk complex in a manner that is dependent on c-Src and specific tyrosine (tyrosine 152 and 153) and proline (proline 309 and 310) residues in PTP-1B. Studies of PTP-1B-deficient mouse platelets indicate that PTP-1B is required for fibrinogen-dependent Csk dissociation from alphaIIbbeta3, dephosphorylation of c-Src tyrosine 529, and c-Src activation.
3. CDK1 (Cyclin-dependent kinase 1) up-regulates the activity of PTPN1 by phosphorylation at Ser386 (LRGAQAAsPAKGEPS).
  Evidence (PMID 23348582; Homo sapiens, HeLa cell; phosphorylation site remapping based on mass spec table): Cdk1-cyclin B1 directly phosphorylates PTP1B at serine 386 in a kinase assay. Recombinant Plk1 phosphorylates PTP1B on serine 286 and 393 in vitro, however, it requires a priming phosphorylation by Cdk1 at serine 386 highlighting a novel co-operation between Cdk1 and Plk1 in the regulation of PTP1B. Finally, phosphorylation on serine 286 enhanced PTP1B phosphatase activity.
4. CLK1 (Dual specificity protein kinase CLK1) up-regulates the activity of PTPN1 by phosphorylation at Ser50 (RNRYRDVsPFDHSRI), Ser243 (DKRKDPSsVDIKKVL), Ser242 (MDKRKDPsSVDIKKV).
  Evidence (PMID 10480872; Homo sapiens): The clk family kinases, clk1 and clk2, phosphorylate and activate the tyrosine phosphatase, ptp-1b. Phosphorylation of PTP-1B at Ser(50) by CLK1 or CLK2 is responsible for its enzymatic activation.
  Evidence (PMID 10480872; in vitro): The CLK family kinases, CLK1 and CLK2, phosphorylate and activate the tyrosine phosphatase, PTP-1B.   although CLK1 and CLK2 directly phosphorylate PTP-1B on both Ser50 and Ser242/Ser243, the preferred CLK phosphorylation site is Ser50, as it is preferentially phosphorylated at an approximate ratio of 9:1 over the Ser242/Ser243 site.
5. CLK2 (Dual specificity protein kinase CLK2) up-regulates the activity of PTPN1 by phosphorylation at Ser50 (RNRYRDVsPFDHSRI), Ser243 (DKRKDPSsVDIKKVL), Ser242 (MDKRKDPsSVDIKKV).
  Evidence (PMID 10480872; Homo sapiens): The clk family kinases, clk1 and clk2, phosphorylate and activate the tyrosine phosphatase, ptp-1b. Phosphorylation of PTP-1B at Ser(50) by CLK1 or CLK2 is responsible for its enzymatic activation.
  Evidence (PMID 10480872; in vitro): The CLK family kinases, CLK1 and CLK2, phosphorylate and activate the tyrosine phosphatase, PTP-1B.   although CLK1 and CLK2 directly phosphorylate PTP-1B on both Ser50 and Ser242/Ser243, the preferred CLK phosphorylation site is Ser50, as it is preferentially phosphorylated at an approximate ratio of 9:1 over the Ser242/Ser243 site.
6. CyclinB/CDK1 (complex: CDK1, CCNB1) up-regulates the activity of PTPN1 by phosphorylation at Ser386 (LRGAQAAsPAKGEPS).
  Evidence (PMID 23348582; Homo sapiens, HeLa cell; phosphorylation site remapping based on mass spec table): Cdk1-cyclin B1 directly phosphorylates PTP1B at serine 386 in a kinase assay. Recombinant Plk1 phosphorylates PTP1B on serine 286 and 393 in vitro, however, it requires a priming phosphorylation by Cdk1 at serine 386 highlighting a novel co-operation between Cdk1 and Plk1 in the regulation of PTP1B. Finally, phosphorylation on serine 286 enhanced PTP1B phosphatase activity.
7. EGFR (Epidermal growth factor receptor) up-regulates PTPN1 by phosphorylation at Tyr66 (LHQEDNDyINASLIK).
  Evidence (PMID 9355745; Homo sapiens): After binding to egfr, ptp1b becomes tyrosine-phosphorylated at tyr-66 phosphorylation of ptp1b by egfr enhances its catalytic activity
8. INSR (Insulin receptor) up-regulates the activity of PTPN1 by phosphorylation at Tyr66 (LHQEDNDyINASLIK), Tyr153 (SEDIKSYyTVRQLEL), Tyr152 (ISEDIKSyYTVRQLE).
  Evidence (PMID 11506178; in vitro): Tyrosine residues 66, 152 and/or 153 of PTP1B are phosphorylated by the activated insulin receptor and are also necessary for formation of the PTP1B:insulin receptor complex  Furthermore, tyrosine phosphorylation of PTP1B by the insulin receptor tyrosine kinase increases the catalytic activity of PTP1B
9. PLK1 (Serine/threonine-protein kinase PLK1) up-regulates the activity of PTPN1 by phosphorylation at Ser286 (KFIMGDSsVQDQWKE); target modified by phosphorylation:Ser386.
  Evidence (PMID 23348582; Homo sapiens, HeLa cell): Cdk1-cyclin B1 directly phosphorylates PTP1B at serine 386 in a kinase assay. Recombinant Plk1 phosphorylates PTP1B on serine 286 and 393 in vitro, however, it requires a priming phosphorylation by Cdk1 at serine 386 highlighting a novel co-operation between Cdk1 and Plk1 in the regulation of PTP1B. Finally, phosphorylation on serine 286 enhanced PTP1B phosphatase activity.
10. PRKCA (Protein kinase C alpha type) up-regulates the activity of PTPN1 by phosphorylation.
  Evidence (PMID 22031842; Homo sapiens): PKCα then phosphorylates and activates endothelial cell protein tyrosine phosphatase 1B (PTP1B) , .
11. (E)-3-tosylacrylonitrile (chemical) down-regulates PTPN1 by chemical inhibition.
  Evidence (Other; Homo sapiens; The anti-inflammatory compound BAY 11-7082 is a potent inhibitor of Protein Tyrosine Phosphatases.)
12. PTPN1 (Tyrosine-protein phosphatase non-receptor type 1) down-regulates the activity of PTPN1 by dephosphorylation at Tyr153 (SEDIKSYyTVRQLEL), Tyr66 (LHQEDNDyINASLIK), Tyr152 (ISEDIKSyYTVRQLE).
  Evidence (PMID 11506178; in vitro): Tyrosine residues 66, 152 and/or 153 of PTP1B are phosphorylated by the activated insulin receptor and are also necessary for formation of the PTP1B:insulin receptor complex  Furthermore, tyrosine phosphorylation of PTP1B by the insulin receptor tyrosine kinase increases the catalytic activity of PTP1B These results suggest that PTP1B can dephosphorylate itself under in vitro conditions.
13. AKT (protein family: AKT1, AKT2, AKT3) down-regulates the activity of PTPN1 by phosphorylation at Ser50 (RNRYRDVsPFDHSRI).
  Evidence (PMID 11579209; Mus musculus, NIH-3T3 cell): Phosphorylation of ptp1b at ser(50) by akt impairs its ability to dephosphorylate the insulin receptor.
14. AKT1 (RAC-alpha serine/threonine-protein kinase) down-regulates the activity of PTPN1 by phosphorylation at Ser50 (RNRYRDVsPFDHSRI).
  Evidence (PMID 11579209; Mus musculus, NIH-3T3 cell): Phosphorylation of ptp1b at ser(50) by akt impairs its ability to dephosphorylate the insulin receptor.
15. AKT2 (RAC-beta serine/threonine-protein kinase) down-regulates the activity of PTPN1 by phosphorylation at Ser50 (RNRYRDVsPFDHSRI).
  Evidence (PMID 11579209; Mus musculus): We conclude that ptp1b is a novel substrate for akt and that phosphorylation of ptp1b by akt at ser(50) may negatively modulate its phosphatase activity creating a positive feedback mechanism forinsulin signaling
16. GSK3B (Glycogen synthase kinase-3 beta) down-regulates the quantity of PTPN1 by phosphorylation.
  Evidence (PMID 21554241; Homo sapiens): GSK-3beta phosphorylates PTP1B at serine residues, and activation of GSK-3beta reduces the mRNA level of PTP1B.
17. MECP2 (Methyl-CpG-binding protein 2) represses the expression of PTPN1 by transcriptional regulation.
  Evidence (PMID 26214522; Mus musculus, forebrain): We demonstrated that the PTPN1 gene, which encodes PTP1B, was a target of MECP2 and that disruption of MECP2 function was associated with increased levels of PTP1B in RTT models.
  Evidence (PMID 26214522; Homo sapiens, fibroblast): In this study, we have demonstrated that the PTPN1 gene, which encodes PTP1B, was a direct target of MECP2 and that PTP1B protein levels were dramatically increased in Mecp2-mutant mice and in fibroblasts derived from patients with RTT.
18. MID1 (E3 ubiquitin-protein ligase MID1) down-regulates the quantity of PTPN1 by ubiquitination.
  Evidence (PMID 34434118; Homo sapiens): Proteasome inhibitor treatment diminished the decrease of PTP1B (Figure 5F) caused by TRIM18 overexpression. TRIM18 Interacts With PTP1B and Promotes PTP1B Ubiquitination.
19. CDK1 (Cyclin-dependent kinase 1) acts, with unknown effect, on PTPN1 by phosphorylation at Ser386 (LRGAQAAsPAKGEPS).
  Evidence (PMID 8491187; Homo sapiens, HeLa cell): Ptp1b is phosphorylated on ser386 by p34cdc2 in vivo.
20. CSNK2A1 (Casein kinase II subunit alpha) acts, with unknown effect, on PTPN1 by phosphorylation.
  Evidence (PMID 9600099; in vitro): In this study, we demonstrate that HPTP1B are multiple phosphorylated on threonine and tyrosine as well as serine near its N-terminus by CKII and p60c-src in vitro.
21. CSNK2A2 (Casein kinase II subunit alpha') acts, with unknown effect, on PTPN1 by phosphorylation.
  Evidence (PMID 9600099; in vitro): In this study, we demonstrate that HPTP1B are multiple phosphorylated on threonine and tyrosine as well as serine near its N-terminus by CKII and p60c-src in vitro.